EC 1.9.6.1: nitrate reductase (cytochrome) (BRENDA) (part 3 of 3)
Reaction: 2 ferrocytochrome + 2 H+ +

Dow, J.M.; Grahl, S.; Ward, R.; Evans, R.; Byron, O.; Norman, D.G.; Palmer, T.; Sargent, F. Characterization of a periplasmic nitrate reductase in complex with its biosynthetic chaperone (2014), FEBS J., 281, 246-260 .
Organisms: Escherichia coli
Protein: napA (P33937)
Natural substrates and products: 2 ferrocytochrome + 2 H+ + nitrate -> 2 ferricytochrome + nitrite
Cofactors: cytochrome c (di-heme cytochrome c redox partner, NapB); molybdenum cofactor; [4Fe-4S] cluster
Metals and ions: Fe2+ (in the cofactor heme and the [4Fe-4S] cluster); Molybdenum (in the molybdenum cofactor. Role for NapD in the insertion of the molybdenum cofactor)
Activators (+): NapD (a small (9.3 kDa) cytoplasmic protein that is essential for Nap activity, role for NapD in the insertion of the molybdenum cofactor. The NapD cysteine residues (C8 and C32) are not conserved and a cysteine-free variant of NapD complements a DELTAnapD strain for restoration of NapA activity. A NapD C8S/C32A variant remains attached to the NapA signal peptide. Copurification of recombinant NapA complexed with N-terminally His-tagged NapD activator by nickel afinity chromatography)
Function: NapD is a small cytoplasmic protein that is essential for the activity of the periplasmic nitrate reductase and binds tightly to the twinarginine signal peptide of NapA. NapA is structured in its unbound form. The NapA signal peptide undergoes conformational rearrangement upon interaction with NapD. NapA is at least partially folded when bound by its NapD partner. The NapD chaperone binds primarily at the NapA signal peptide in this system and points towards a role for NapD in the insertion of the molybdenum cofactor; physiological function (Escherichia coli is a Gram-negative bacterium that can use nitrate during anaerobic respiration. The catalytic subunit of the involved periplasmic nitrate reductase NapA contains two types of redox cofactor and is exported across the cytoplasmic membrane by the twin-arginine protein transport pathway)
Localisation: periplasm (NapA is exported to the periplasm in a folded form by the twin-arginine protein transport (Tat) pathway. NapA is subject to Tat proofreading prior to export by the Tat pathway)
Variants: S4C/S24C (site-directed mutagenesis, native, NapD results in a loss of some of the spin labels from the NapA signal peptide possibly due to the surface-exposed native cysteine residues of NapD. The NapD cysteine residues (C8 and C32) are not conserved and a cysteine-free variant of NapD complements a DELTAnapD strain for restoration of NapA activity. A NapD C8S/C32A variant remains attached to the NapA signal peptide)
Subunits: PELDOR analysis of recombinant MTSL-labelled MalE-NapASP fusion mutant S4C/S24C alone or in complex with NapD, comparison of bound, NMR-derived NapASP helix from PDB ID 2PQ4 versus free generated helix, positions of the spin labels in the two conformations of the signal peptide, overview
Crystal structure: purified recombinant NapDNHis/NapA complex, small angle X-ray scattering analysis, modelling
Cloning: gene napA, enzyme NapA is encoded, along with its periplasmic di-heme c-type cytochrome redox partner NapB, in the seven gene nap operon, coexpression of NapA with His-tagged NapD activator in Escherichia coli strains MC4100 and BL21(DE3), recombinant expression of MTSL-labelled MalE-NapASP fusion mutant S4C/S24C in Escherichia coli strain BL21(DE3), subcloning in Escherichia coli strain LCB2048
Purification: copurification of recombinant NapA complexed with N-terminally His-tagged NapD activator by nickel afinity chromatography from Escherichia coli strains MC4100 and BL21(DE3)
Names used: NapA; periplasmic nitrate reductase

Lopez, C.A.; Rivera-Chavez, F.; Byndloss, M.X.; Baeumler, A.J. The periplasmic nitrate reductase NapABC supports luminal growth of Salmonella enterica serovar typhimurium during colitis (2015), Infect. Immun., 83, 3470-3478 .
Organisms: Salmonella enterica, Salmonella enterica SL1344 AND CAL128
Protein: serovar typhimurium [Salmonella enterica, Salmonella enterica SL1344 AND CAL128]
Natural substrates and products: 2 ferrocytochrome + 2 H+ + nitrate <=> 2 ferricytochrome + nitrite [Salmonella enterica, Salmonella enterica SL1344 AND CAL128]
Cofactors: cytochrome c [Salmonella enterica]
Function: malfunction (Salmonella enterica serovar Typhimurium strains with defects in either nitrate reductase A (narG mutant) or the regulator inducing its transcription in the presence of high concentrations of nitrate (narL mutant) exhibit growth comparable to that of wild-type Salmonella enterica serovar Typhimurium. In contrast, a strain lacking a functional periplasmic nitrate reductase (napA mutant) exhibits a marked growth defect in the lumen of the colon. Inactivation of narP, encoding a response regulator that activates napABC transcription in response to low nitrate concentrations, significantly reduces the growth of Salmonella enterica serovar Typhimurium in the murine host gut lumen) [Salmonella enterica]; the Salmonella enterica serovar Typhimurium genome contains three nitrate reductases, encoded by the narGHI, narZYV, and napABC genes [Salmonella enterica]; physiological function (Salmonella enterica serovar Typhimurium uses the periplasmic nitrate reductase to support its growth on the low nitrate concentrations encountered in the gut, a strategy that may be shared with other enteric pathogens) [Salmonella enterica]
Localisation: periplasm [Salmonella enterica]
Variants: constructin of a napA mutant strain CAL277, and of several other nap gene mutants, overview [Salmonella enterica]
Cloning: cloning of napABC, quantitative PCR-based expression analysis [Salmonella enterica]
Names used: NapABC [Salmonella enterica]; periplasmic nitrate reductase [Salmonella enterica]

Cerqueira, N.M.; Fernandes, P.A.; Gonzalez, P.J.; Moura, J.J.; Ramos, M.J. The sulfur shift an activation mechanism for periplasmic nitrate reductase and formate dehydrogenase (2013), Inorg. Chem., 52, 10766-10772 .
Organisms: Desulfovibrio desulfuricans
Protein: napA (P81186)
Reaction and mechanism: 2 ferrocytochrome + 2 H+ + nitrate = 2 ferricytochrome + nitrite + H2O (sulfur-shift mechanism catalytic mechanism. The second sphere type of mechanism is supported by the recent X-ray structures of Nap from Desulfovibrio desulf uricans ATCC 27774 and Cupriavidus necator H16, in which the sixth sulfur ligand of the Mo interacts with the sulfur from the cysteine residue and generates a bidentate persulfido ligand that sterically blocks the access of the substrate to the Mo ion, modelling)
Natural substrates and products: 2 ferrocytochrome + 2 H+ + nitrate -> 2 ferricytochrome + nitrite
Cofactors: cytochrome c; molybdenum cofactor (a Mo-pyranopterin cofactor)
Metals and ions: Fe2+ (in the heme/cytochrome cofactor); Mo(VI) (coordinates a cysteine and a sulfido residue)
Function: evolution (the periplasmic nitrate reductase (Nap) from Desulfovibrio desulfuricans belongs to the DMSO reductase family, subfamily I. Classification of Mo-pyranopterin dependent enzymes from the DMSO reductase family, e.g. periplasmic nitrate reductase and formate dehydrogenase, overview. Comparison of the sulfur-shift mechanism in nitrate reductase (Nap) and in formate dehydrogenase (Fdh), detailed overview)
Localisation: periplasm
Crystal structure: X-ray diffraction structure analysis, resolution 2.2 A, PDB ID 2jio, modelling
Names used: NAP; periplasmic nitrate reductase

Zeamari, K.; Gerbaud, G.; Grosse, S.; Fourmond, V.; Chaspoul, F.; Biaso, F.; Arnoux, P.; Sabaty, M.; Pignol, D.; Guigliarelli, B.; Burlat, B. Tuning the redox properties of a [4Fe-4S] center to modulate the activity of Mo-bisPGD periplasmic nitrate reductase (2019), Biochim. Biophys. Acta Bioenerg., 1860, 402-413 .
Organisms: Cereibacter sphaeroides f. sp. denitrificans
Protein: napA (O88111), napB (O88160) (O88111 i.e. catalytic subunit NapA, O88160 i.e. electron transfer subunit NapB)
Substrates and products: nitrate + reduced benzyl viologen -> nitrite + oxidized benzyl viologen + H2O
Cofactors: heme (a [4Fe-4S] cluster and two c-type hemes form an intramolecular electron transfer chain that deliver electrons to the active site. Residue lysine 56 connects, through hydrogen-bonds, the [4Fe-4S] center to one of the pyranopterin ligands of the Mo-cofactor); [4Fe-4S]-center (a [4Fe-4S] cluster and two c-type hemes form an intramolecular electron transfer chain that deliver electrons to the active site. Residue lysine 56 connects, through hydrogen-bonds, the [4Fe-4S] center to one of the pyranopterin ligands of the Mo-cofactor)
Metals and ions: Iron (relative metal content is around 1 Mo atom to 6 Fe atoms); Molybdenum (the active site is a Mo bis-(pyranopterin guanine dinucleotide), relative metal content is around 1 Mo atom to 6 Fe atoms)
KM: 0.01 mM for nitrate (mutant K56M, 25°C, pH 6); 0.05 mM for nitrate (wild-type, 25°C, pH 5); 0.075 mM for nitrate (mutant K56M, 25°C, pH 7); 0.11 mM for nitrate (mutant K56H, 25°C, pH 5); 0.14 mM for nitrate (mutant K56H, 25°C, pH 6); 0.17 mM for nitrate (wild-type, 25°C, pH 6); 0.25 mM for nitrate (wild-type, 25°C, pH 7)
kcat: 2.5 s-1 for nitrate (mutant K56M, 25°C, pH 6); 22 s-1 for nitrate (mutant K56H, 25°C, pH 6); 61 s-1 for nitrate (wild-type, 25°C, pH 6)
kcat/KM: 155 mM-1 s-1 for nitrate (mutant K56H, 25°C, pH 6); 250 mM-1 s-1 for nitrate (mutant K56M, 25°C, pH 6); 360 mM-1 s-1 for nitrate (wild-type, 25°C, pH 6)
Localisation: periplasm
Variants: K56H (11% of wild-type activity at pH 7); K56M (5% of wild-type activity at pH 7)
Names used: NapAB

Eltarahony, M.; Zaki, S.; Kheiralla, Z.; Abd-El-Haleem, D. NAP enzyme recruitment in simultaneous bioremediation and nanoparticles synthesis (2018), Biotechnol. Rep., 18, e00257 .
Organisms: Achromobacter sp. MMT
Substrates and products: nitrate + reduced benzyl viologen -> nitrite + oxidized benzyl viologen + H2O
Inhibitors (-): 2-mercaptoethanol (1 mM, 20.2% residual activity); Ag+ (1 mM, 10.2% residual activity); azide (1 mM, 50.7% residual activity); Cd2+ (1 mM, 10.0% residual activity); Co2+ (1 mM, 66.3% residual activity); Cr3+ (1 mM, 45.5% residual activity); cyanide (1 mM, 39.7% residual activity); dithiothreitol (1 mM, 43.7% residual activity); H2O2 (1 mM, 37.3% residual activity); Hg2+ (1 mM, 12.4% residual activity); Mn2+ (1 mM, 72.7% residual activity); not inhibitory: urea, phenol; Ni2+ (1 mM, 64.7% residual activity); Pb2+ (1 mM, 53.1% residual activity); PMSF (1 mM, 36.8% residual activity); thiocyanate (1 mM, 62% residual activity)
KM: 14.02 mM for nitrate (pH 6-7, 30-40°C)
Specific activity: 414 µmol/min/mg (40°C, pH 6-7); 487 µmol/min/mg (30°C, pH 6-7)
Localisation: periplasm
pH optimum: 6-7
Temperature optimum: 30-40 °C
Application: analysis (immobilization of whole cells and NAP enzyme for simultaneous bioremediation and bionanoparticles synthesis. The immobilized cells completely remove NO3- upon 192 h with Ag nanoparticles synthesis ranging from 23.26 to 58.14 nm. Immobilized NAP exhibits lower efficiency with 28.6% of NO3- elimination within 288 h and large aggregated Ag nanoparticles ranging from 94.44 nm to 172.22 nm)
Names used: NAP

Lecomte, S.; Nesme, X.; Franzino, T.; Villard, C.; Pivard, M.; Vial, L.; Dore, J.; Hommais, F.; Haichar, F. Agrobacterium fabrum C58 involved nitrate reductase NapA and antisense RNA NorR to denitrify (2021), FEMS Microbiol. Ecol., 97, fiaa233 .
Organisms: Agrobacterium fabrum, Agrobacterium fabrum C58
Protein: napA (Q8U7P1) [Agrobacterium fabrum, Agrobacterium fabrum C58]
Function: physiological function (a mutant strain defective for napA is not able to denitrify and grow on nitrate. The wild-type strain reaches 40 000 ppm of N2O emission and its growth is 10fold higher than that of the mutant strain. In the presence of nitrite as terminal electron acceptor, both wild-type and mutant are able to denitrify and to grow with no significant difference between both strains. NapA plays a role in Agrobacterium fabrum C58 fitness but is not involved in A. fabrum C58 root colonization) [Agrobacterium fabrum]

Mintmier, B.; McGarry, J.M.; Sparacino-Watkins, C.E.; Sallmen, J.; Fischer-Schrader, K.; Magalon, A.; McCormick, J.R.; Stolz, J.F.; Schwarz, G.; Bain, D.J.; Basu, P. Molecular cloning, expression and biochemical characterization of periplasmic nitrate reductase from Campylobacter jejuni (2018), FEMS Microbiol. Lett., 365, fny151 .
Organisms: Campylobacter jejuni, Campylobacter jejuni RM1221
Protein: napA (Q5HV12) [Campylobacter jejuni, Campylobacter jejuni RM1221]
Substrates and products: nitrate + reduced methyl viologen -> nitrite + oxidized methyl viologen + H2O [Campylobacter jejuni, Campylobacter jejuni RM1221]
Cofactors: [4Fe-4S]-center [Campylobacter jejuni]
Metals and ions: Iron Fe:Mo ratio is slightly higher than the theoretical value of 4:1 [Campylobacter jejuni]; Molybdenum 92% Mo incorporation in active CNapA. The Fe:Mo ratio is slightly higher than the theoretical value of 4:1 [Campylobacter jejuni]
Localisation: periplasm [Campylobacter jejuni]
Variants: C176S mutation in strictly conserved residue, significantly lower activity than wild-type [Campylobacter jejuni]
Crystal structure: homology modeling of structure, the substrate channel and catalytic pocket are more basic than other NapA proteins, which may influence the substrate binding as well as product release [Campylobacter jejuni]
Names used: NapA [Campylobacter jejuni]
KM (mM): 0.0034 nitrate wild-type, pH 7.0, 25°C [Campylobacter jejuni]; 0.307 nitrate mutant C176S, pH 7.0, 25°C [Campylobacter jejuni]
kcat (1/s): 0.045 nitrate mutant C176S, pH 7.0, 25°C [Campylobacter jejuni]; 5.91 nitrate wild-type, pH 7.0, 25°C [Campylobacter jejuni]
kcat/KM (1/mM/s): 1740 nitrate wild-type, pH 7.0, 25°C [Campylobacter jejuni]

Siqueira, A.; Sugawara, M.; Arashida, H.; Minamisawa, K.; Sanchez, C. Levels of periplasmic nitrate reductase during denitrification are lower in Bradyrhizobium japonicum than in Bradyrhizobium diazoefficiens (2020), Microbes Environ., 35, 1-5 .
Organisms: Bradyrhizobium diazoefficiens, Bradyrhizobium diazoefficiens USDA 110, Bradyrhizobium japonicum
Protein: napA (Q89EN5) (Q89EN5 i.e. catalytic subunit NapA) [Bradyrhizobium diazoefficiens, Bradyrhizobium diazoefficiens USDA 110]; napB (Q8KY07) (Q8KY07 i.e. electron transfer subunit NapB) [Bradyrhizobium japonicum]
Function: physiological function (the anaerobic reduction of NO3- to N2O is lower in Bradyrhizobium japonicum than in Bradyrhizobium diazoefficiens due to impaired periplasmic nitrate reductase (Nap) activity in B. japonicum. Impaired Nap activity in B. japonicum is due to low Nap protein levels) [Bradyrhizobium japonicum, Bradyrhizobium diazoefficiens]
Localisation: periplasm [Bradyrhizobium japonicum, Bradyrhizobium diazoefficiens]
Names used: NapEDABC [Bradyrhizobium japonicum, Bradyrhizobium diazoefficiens]